RHEA:34435: 4-dimethylallyltryptophan N-methyltransferase

Enzyme classification: EC 2.1.1.261, 4-dimethylallyltryptophan N-methyltransferase
Equation: 4-(3-methylbut-2-enyl)-L-tryptophan + S-adenosyl-L-methionine = 4-(3-methylbut-2-enyl)-L-abrine + S-adenosyl-L-homocysteine + H(+)
Participants:
- 4-(3-methylbut-2-enyl)-L-tryptophan [4-(3-methylbut-2-enyl)-L-tryptophan zwitterion]: CHEBI:58209; formula C16H20N2O2, charge 0; SMILES CC(C)=CCc1cccc2[nH]cc(C[C@H]([NH3+])C(=O)[O-])c12
- S-adenosyl-L-methionine [S-adenosyl-L-methionine zwitterion]: CHEBI:59789; formula C15H23N6O5S, charge 1; SMILES C[S+](CC[C@H]([NH3+])C(=O)[O-])C[C@H]1O[C@@H](n2cnc3c(N)ncnc32)[C@H](O)[C@@H]1O
- 4-(3-methylbut-2-enyl)-L-abrine [4-(3-methylbut-2-enyl)-L-abrine zwitterion]: CHEBI:67248; formula C17H22N2O2, charge 0; SMILES C[NH2+][C@@H](Cc1c[nH]c2cccc(CC=C(C)C)c12)C(=O)[O-]
- S-adenosyl-L-homocysteine [S-adenosyl-L-homocysteine zwitterion]: CHEBI:57856; formula C14H20N6O5S, charge 0; SMILES Nc1ncnc2c1ncn2[C@@H]1O[C@H](CSCC[C@H]([NH3+])C(=O)[O-])[C@@H](O)[C@H]1O
- H(+) [hydron]: CHEBI:15378; formula H, charge 1; SMILES [H+]
Reaction SMILES (left to right): CC(C)=CCC1=CC=CC2=C1/C(C[C@H]([NH3+])C(=O)[O-])=C\N2.C[S+](CC[C@H]([NH3+])C(=O)[O-])C[C@H]1O[C@@H](N2C=NC3=C2N=CN=C3N)[C@H](O)[C@@H]1O>>C[NH2+][C@@H](C/C1=C/NC2=C1C(CC=C(C)C)=CC=C2)C(=O)[O-].NC1=NC=NC2=C1N=CN2[C@@H]1O[C@H](CSCC[C@H]([NH3+])C(=O)[O-])[C@@H](O)[C@H]1O.[H+]
Status: approved, chemically balanced.
Cross-references: MetaCyc RXN-11386; KEGG R10166

Enzymes curated in Swiss-Prot (10 proteins, 10 organisms):
- Aspergillus fumigatus (Neosartorya fumigata): fgaMT, 4-dimethylallyltryptophan N-methyltransferase (B6D5I7; experimental; PMID:18678866)
- Arthroderma otae (strain ATCC MYA-4605 / CBS 113480) (Microsporum canis): easF, 4-dimethylallyltryptophan N-methyltransferase easF (C5FTN1; by similarity)
- Aspergillus fumigatus (strain ATCC MYA-4609 / CBS 101355 / FGSC A1100 / Af293) (Neosartorya fumigata): easF, 4-dimethylallyltryptophan N-methyltransferase easF (Q4WZ60)
- Claviceps fusiformis (Ergot fungus): easF, 4-dimethylallyltryptophan N-methyltransferase easF (A8C7S0; by similarity)
- Claviceps purpurea (Ergot fungus) (Sphacelia segetum): easF, 4-dimethylallyltryptophan N-methyltransferase easF (Q5G5T6; by similarity)
- Claviceps purpurea (strain 20.1) (Ergot fungus) (Sphacelia segetum): easF, 4-dimethylallyltryptophan N-methyltransferase easF (M1W5Z7; by similarity)
- Epichloe festucae var. lolii (Neotyphodium lolii) (Acremonium lolii): easF, 4-dimethylallyltryptophan N-methyltransferase easF (A2TBU2; by similarity)
- Penicillium roqueforti (strain FM164): ifgB, 4-dimethylallyltryptophan N-methyltransferase ifgB (W6QL00; by similarity)
- Trichophyton mentagrophytes (strain ATCC MYA-4681 / CBS 112371) (Arthroderma benhamiae): easF, 4-dimethylallyltryptophan N-methyltransferase easF (D4AK46; by similarity)
- Trichophyton verrucosum (strain HKI 0517): easF, 4-dimethylallyltryptophan N-methyltransferase easF (D4D447; by similarity)

Literature: PMID:18678866
